Reaction: rac-4-Hydroxy-4-O-(beta-D-glucuronide)-all-trans-retinyl acetate (MNXM1102074) + UDP (MNXM1102128) = UDP-alpha-D-glucuronate (MNXM1104890) + 4-hydroxy-all-trans-retinyl acetate (MNXM729389)
Mass and charge balanced.

The same reaction in each source database:
- BiGG: H+ + UDP C9H11N2O12P2 + Rac-4-hydroxy-4-O-(beta-D-glucuronide)-all-trans-retinyl acetate = UDP-D-glucuronate + 4-hydroxy-all-trans-retinyl acetate

Names: RE2149

Source identifiers: BiGG RE2149R
MetaNetX MNXR103626
